N-acetylneuraminate degradation in Bifidobacterium longum (strain NCC 2705)

Class: Amino-sugar metabolism

Sub-pathway: D-fructose 6-phosphate from N-acetylneuraminate
Step 5 of 5: Glucosamine-6-phosphate deaminase, gene nagB (BL1343), UniProt Q8G4N5, EC 3.5.99.6
  alpha-D-glucosamine 6-phosphate + H2O = beta-D-fructose 6-phosphate + NH4(+) [RHEA:12172]
  Function: Catalyzes the reversible isomerization-deamination of glucosamine 6-phosphate (GlcN6P) to form fructose 6-phosphate (Fru6P) and ammonium ion.
  Evidence for the pathway: by sequence model
